Schematic diagram of the cross-talk between SDF-1A and TGFB1 during SDSCs migration and chondrogenesis
Stromal cell-derived factor-1α and transforming growth factor-β1 synergistically facilitate migration and chondrogenesis of synovium-derived stem cells through MAPK pathways. Yiming Wang, et al. Am J Transl Res. 2017;9(5):2656-2667. PMC5446545, F4

The schematic diagram of the cross-talk between SDF-1α and TGF-β1 during SDSCs migration and chondrogenesis. SDF-1α/CXCR4 axis induces the SDSCs migration through PI3K/Akt signaling pathway (blue arrows). TGF-β1 augments the SDF-1α-driven migration by targeting CXCR4 through the activation of ERK pathway (brown arrows) while SDF-1α facilitates the TGF-β1-induced chondrogenesis through JNK activation (purple arrows).
